The Nuclear Pore Complex (NPC) Family (TC 1.I.1)

Transporter Classification Database family. Class 1: Channels/Pores; subclass 1.I: Membrane-bounded Channels. Superfamily: Ankyrin Repeat Domain-containing (Ank) Superfamily.

Numerous Nuclear Pore Complex (NPC) proteins, called nucleoporins, have been identified and characterized from vertebrates and yeast (Brohawn et al., 2009; Beck and Hurt 2017). Thirty such proteins are recognized constituents of the yeast NPC, and at least 50 nucleopore proteins have been characterized from vertebrates. Many of these proteins have been tabulated for (1) S. cerevisiae and (2) vertebrates by Stoffler et al. (1999), Tran and Wente (2006) and Beck and Hurt (Beck and Hurt 2017). It is known that nuclear proteins contain short sequences called 'nuclear localization sequences' (NLS) that target them for nuclear import. A nuclear localization sequence receptor and several cytosolic factors appear to play roles in nuclear import of NLS-bearing proteins. Nuclear export signals (NESs) have also been identified. Several different forms of each type of targeting signal have been identified that lack homology to each other and may be recognized by different receptors. NLS and NES receptors (termed importins and exportins, respectively) may all be homologous and are members of the karyopherin-β/importin-βsuperfamily (Sorokin et al., 2008). The many protein constituents of NPCs have been discussed from structural, topological and functional standpoints by Panté and Aebi (1996), Nigg (1997) and Stoffler et al. (1999). Evidence for an involvement of the specific receptors or shuttling vectors, such as the importin-β-family member, Msn5 (spP52918), has been presented (Kaffman et al., 1998). Structural features and functional correlates have been discussed by Talcott and Moore (1999) as well as Gorlich and Kutay (Görlich and Kutay, 1999).The Nuclear Pore Complex (NPC) facilitates molecular trafficking between nucleus and cytoplasm and is an integral feature of the eukaryote cell, and LINC complexes can affect nucleo-cytoplasmic transport through the NPC (Jahed et al. 2016). The NPC exhibits eight-fold rotational symmetry and is comprised of approximately 30 nucleoporins (Nups) in different stoichiometries. Nups are broadly conserved between yeast, vertebrates and plants, but few have been identified among other major eukaryotic groups. The nuclear pore consists of 12 subcompartments: (1) the cytoplasmic ring, (2) the inner pore ring, (3) the nuclear ring, (4) the peripheral elements, (5) the nuclear basket, (6) the cytoplasmic filament, (7) the Y complex, (8) the inner right complex, (9) the transmembrane NUPs, (10) the NUP62 complex (nucleoskeletal-like 1 (Nsp1), (11) the cytoplasmic complexes, and (12) the nuclear basket complex. These are color coded, indicating the proteins included, both in humans and in yeast, by Beck and Hurt 2017. Nucleopores can dilate and constrict in cellulo because the NPC scaffold is mechanosensitive, and membranee tension regulates its diameter (Zimmerli et al. 2021). The complexity of the NPC has been discussed (Rush et al. 2023). The nuclear pore complex privides a platform for epigenetic regulation (). The Nuclear Pore Complex (NPC) exhibits eight-fold rotational symmetry and is comprised of approximately 30 nucleoporins (Nups) in different stoichiometries. Nups are broadly conserved between yeast, vertebrates and plants. Neumann et al. (Neumann et al., 2010) screened for Nups across 60 eukaryote genomes and reported that 19 Nups (spanning all major protein subcomplexes) are found in all eukaryote supergroups studied (Opisthokonts, Amoebozoa, Viridiplantae, Chromalveolates and Excavates). Based on parsimony, between 23 and 26 of 31 Nups can be placed in the last eukaryotic common ancestor (LECA). Notably, they include central components of the anchoring system (Ndc1 and Gp210) indicating that the anchoring system did not evolve by convergence, as has previously been suggested. These results significantly extend earlier results and, importantly, unambiguously place a fully-fledged NPC in LECA. Vesicle coating complexes share a common evolutionary origin with Nups, and can be traced back to LECA. Surprisingly, only three supergroup-level differences (one gain and two losses) between the constituents of COPI, COPII and Clathrin complexes were formed. The results indicated that all major protein subcomplexes in the Nuclear Pore Complex are traceable to the Last Eukaryotic Common Ancestor (LECA), regardless of the position of the root of the eukaryotic tree (Neumann et al., 2010). In humans, approximately 60 proteins are involved in nuclear transport, including the nucleoporins that form membrane-embedded nuclear pore complexes, karyopherins that transport cargoes through these complexes, and Ran system proteins that ensure directed and rapid transport. Selinexor (KPT-330), an inhibitor targeting the nuclear export factor XPO1 (also known as CRM1), was approved in 2019 to treat two types of blood cancers, and dozens of clinical trials of are ongoing (Yang et al. 2023). They summarized approximately three decades of research data in this field, focusing on the structure and function of individual nuclear transport proteins, providing a cutting-edge and holistic view on the role of nuclear transport proteins in health and disease.

The symmetric core of the nuclear pore complex can be considered as a series of concentric cylinders. A peripheral cylinder coating the pore membrane contains the elongated heptamer that harbors Sec13-Nup145C in its middle section. Sec13-Nup145C crystallizes as a hetero-octamer. Oligomerization of Sec13-Nup145C is due to numerous interacting surfaces in the hetero-octamer, which forms a slightly curved, yet rigid rod of sufficient length to span the entire height of the proposed membrane-adjacent cylinder. In concordance with the dimensions and symmetry of the nuclear pore complex core, Hsia et al. (2007) suggested that the cylinder is constructed of four antiparallel rings, each ring being composed of eight heptamers arranged in a head-to-tail fashion. This model suggests that the hetero-octamer vertically traverses and connects the four stacked rings. See Hsia et al., 2007 for a detailed picture of subcomplexes and thin arrangements in the NPC. Bilokapic and Schwartz (2012) have summarized the state of NPC structural efforts, described the breakthroughs of recent years, and pointed out the existing disputes in the field. Stuwe et al. 2015 have determined the crystal structure of the nuclear pore complex coat (~400 kilodaltons) from Saccharomyces cerevisiae at 7.4Å resolution. More recently, the architecture of the symmetic core of the nuclear pore has been elucidated (Lin et al. 2016Stuwe et al. 2015; Stuwe et al. 2015). Cell stretching modulates the characteristic time needed for the nuclear import of small inert molecules (García-González et al. 2018). The nuclear pore compex facilitates spatial organization and epigenetic regulation of the genome (Sump and Brickner 2022; Brickner 2023). Kinetic cooperativity resolves bidirectional clogging within the nuclear pore complex (Zheng and Zilman 2024).

Members of the importin-β family of transport receptors mediate NPC passage of cargo by interacting with nucleoporins and a small GTPase, Ran. Ran acts as a molecular switch by interconverting between a GTP and GDP binding state, regulated by a nuclear GTP/GDP exchange factor, RCC1, and a cytoplasmic GTPase-activating factor, RanGAP. The asymmetric distribution of these proteins insures that nuclear Ran is primarily in the GTP-bound form, but cytoplasmic Ran is in the GDP-bound form. This gradient of Ran-GTP ensures release of cargo from the transport importin-β receptors which bind NLS-substrate/importin-β complex in the cytoplasm, and this ternary complex dissociates by binding RanGTP to importin-β in the nucleus. While ATP (or GTP) is required for nuclear export of importin-β, it is not required for nuclear import. Smad2/Smad4 heterocomplexes, formed in the cytoplasm, are imported through the nuclear pore complex as entireties, and finally dissociate in the nucleus (Li et al. 2018). Defects in the NPC can lead to diseases (Fare and Rothstein 2024).

Mediators of import into the nucleus (importins) and export mediators (exportins) interact with RanGTP but respond to the nucleocytoplasmic RanGTP gradient in diametrically opposed ways (Mingot et al., 2004). Importins bind cargo at low RanGTP levels in the cytoplasm and release cargo upon RanGTP binding in the nucleus. In contrast, exportins recruit cargo at high RanGTP concentrations, as ternary cargo/exportin/RanGTP complexes, in the nuclear compartment and release cargo when the Ran-bound GTP molecule is hydrolyzed in the cytoplasm. This active control of cargo binding and release by the RanGTPase system constitutes the sole input of metabolic energy into these transport cycles and is sufficient to allow importins and exportins to accumulate cargoes actively against gradients of chemical activity. Highly variable molecular signatures of TDP-43 loss of function are associated with nuclear pore complex (NPC) injury in a population study of sporadic ALS patient iPSNs (Rothstein et al. 2023). AI-based structure prediction empowers integrative structural analysis of human nuclear pores (Mosalaganti et al. 2022). The dynamic structure and function of the NPC is influenced by lipid and lamins which regulate nuclear membrane curvature (Wu et al. 2025).

Transport through the NPC occurs by facilitated diffusion of the soluble carrier proteins or carrier-cargo complexes (Macara, 2001). Vectorality is provided by compartment-specific assembly and disassembly of the carrier-cargo complexes, often mediated by the Ran GTPase as noted above. The carriers recognize localization signals on the cargo and bind to pore proteins (Macara, 2001). While the yeast NPC is complex, those in plants and animals are much more so with hundreds of proteins functioning in various capacities. Many of the yeast NPC constituents can be found in other eukaryotes (e.g., vertebrate centrins function as does Cdc31p of yeast and plays a role in mRNA and protein export) (Resendes et al., 2008). The RNA U small nuclear (sn)RNA export adaptor protein, or the phosphorylated adaptor for RNA export, regulates U snRNA nuclear export to the cytoplasm in metazoa. It is phosphorylated in the nucleus and exported as part of the U snRNA export complex where it is dephosphorylated, causing complex disassembly (Kitao et al., 2008).

Targeting of newly synthesized integral membrane proteins to the appropriate cellular compartment is specified by discrete sequence elements, many of which have been well characterized. An understanding of the signals required to direct integral membrane proteins to the inner nuclear membrane (INM) represent a notable exception. King et al. (2006) have shown that integral INM proteins possess basic sequence motifs that resemble 'classical' nuclear localization signals. These sequences can mediate direct binding to karyopherin-β and are essential for the passage of integral membrane proteins to the INM. Furthermore, karyopherin-β, karyopherin-β1 and the Ran GTPase cycle are required for INM targeting, underscoring parallels between mechanisms governing the targeting of integral INM proteins and soluble nuclear transport. King et al. (2006) provided evidence that specific nuclear pore complex proteins contribute to this process, suggesting a role for signal-mediated alterations in the nuclear pore complex to allow for passage of INM proteins along the pore membrane.

The transport receptor Mex67-Mtr2 functions in mRNA export, and also, using a loop-confined surface on the heterodimer, it binds to and exports pre-60S particles. Mex67-Mtr2, through the same surface that recruits pre-60S particles, interacts with the Nup84 complex, a structural module of the nuclear pore complex devoid of Phe-Gly domains (Yao et al., 2007). In vitro, pre-60S particles and the Nup84 complex compete for an overlapping binding site on the loop-extended Mex67-Mtr2 surface. Nup85 is the subunit in the Nup84 complex that binds to the Mex67 loop, an interaction that is crucial for mRNA export.

NPCs are proteinaceous assemblies of approximately 50 MDa of 456 known constituents that selectively transport cargoes across the nuclear envelope. Half of the NPC is made up of a core scaffold, which is structurally analogous to vesicle-coating complexes. This scaffold forms an interlaced network that coats the entire curved surface of the nuclear envelope membrane within which the NPC is embedded. The selective barrier for transport is formed by large numbers of proteins with disordered regions that line the inner face of the scaffold (Alber et al., 2007). The NPC consists of only a few structural modules that resemble each other in terms of the configuration of their homologous constituents. The most striking of these is a 16-fold repetition of 'columns'. How nucleoporins interact with the nuclear membrane and how this interaction contributes to NPC assembly, stability and function as well as shaping of the pore membrane has been reviewed (Hamed and Antonin 2021).

Trafficking of nucleic acids and large proteins through nuclear pore complexes (NPCs) requires interactions with NPC proteins that harbor FG (phenylalanine-glycine) repeat domains. Specialized transport receptors that recognize cargo and bind FG domains facilitate these interactions. Terry and Wente (2007) generated in S. cerevisiae a set of more minimal pore (mmp) mutants lacking specific FG domains. A comparison of messenger RNA (mRNA) export versus protein import reveals unique subsets of mmp mutants with functional defects in specific transport receptors. Thus, multiple functionally independent NPC translocation routes exist for different transport receptors. mRNA export also requires two NPC substructures-one on the nuclear NPC face and one in the NPC central core.

A novel family of NPC proteins, the FG-nucleoporins (FG-Nups), coordinates and potentially regulates NPC translocation. The extensive repeats of phenylalanine-glycine (FG) in each FG-Nup directly bind to shuttling transport receptors moving through the NPC. In addition, FG-Nups are essential components of the nuclear permeability barrier. Terry & Wente (2009) reviewed the structural features, cellular functions, and evolutionary conservation of the FG-Nups. The normal distribution of nuclear envelope transmembrane proteins (NETs) is disrupted in several human diseases. NETs are synthesized on the endoplasmic reticulum and then transported from the outer nuclear membrane (ONM) to the inner nuclear membrane (INM) (Mudumbi et al. 2016).

Nups are among the few proteins linked to speciation from hybrid incompatibility in Drosophila (McQuarrie et al. 2023). Coding sequence evolution of Nup96 and Nup160 showed positive selection driving nucleoporin evolution. Channel Nup54 functionality is required for neuronal wiring underlying the female post-mating response induced by male-derived sex-peptide. A region of rapid evolution in the core promoter of Nup54 suggests a critical role for general transcriptional regulatory elements at the onset of speciation. Indel driven rapid evolution of core nuclear pore protein gene promoters has been ocumented Hence, the nuclear pore complex may act as a nexus for species-specific changes via nucleo-cytoplasmic transport regulated gene expression (McQuarrie et al. 2023).

Large cargoes require multiple receptors for efficient transport through the nuclear pore complex. The 60S ribosomal subunit in yeast utilizes three different receptors, Crm1, Mex67/Mtr2, and Arx1 which collaborate in its export. However, only Crm1, recruited by the adapter Nmd3, appears to be conserved for 60S ribosomal subunit export in higher eukaryotes. Several receptors can function in export. This helps explain how different export receptors could have evolved. Lo and Johnson (2009) have reviewed the structural features, cellular functions, and evolutionary conservation of the FG-Nups.

Nuclear transport receptors (NTRs) bind cargo molecules and supply nuclei with proteins and the cytoplasm with nuclear products like ribosomes. The facilitated mode of NPC passage reaches a capacity of up to 1,000 translocation events per NPC per second and accommodates objects of up to nearly 40 nm in diameter (Hülsmann et al., 2012). NTRs can utilize an energy input, e.g., from the RanGTPase system to accumulate substrates against steep concentration gradients.

NPCs are built from ∼30 different nucleoporins (Nups) that can be classified into structural Nups and phenylalanine-glycine repeat-containing Nups (FG Nups). The structural Nups form the NPC scaffold and provide binding sites for the nonglobular FG Nups which are critical for the barrier. (Strawn et al., 2004; Frey and Görlich, 2007; Patel et al., 2007). An FG-Nup typically has hundreds of residues with up to 50 FG, FxFG, or GLFG motifs.

FG motifs bind NTRs during facilitated translocation and such interactions render NPCs 100- to >1,000-fold more permeable for NTR⋅cargo complexes than for inert objects of similar size. Molecules that are not bound to an NTR are blocked from NPC passage. Protein-protein interactions (PPIs) for three conserved proteins in the fission yeast, Schizosaccharomyces pombe, that localize to the inner nuclear membrane: Cut11/Ndc1 (O13961), Lem2 (O13681) and Ima1/Samp1/Net5 have been determined (Varberg et al. 2020).

The favored 'selective phase model' (Hülsmann et al., 2012) assumes that the barrier-forming FG domains comprise many cohesive units, which bind each other and thereby mediate multivalent interactions within and between individual FG domains. Such interactions result in a sieve-like FG hydrogel that allows passage of small molecules but suppresses fluxes of larger ones. NTRs overcome this size limit by binding to FG motifs and consequently disengaging FG meshes in their immediate vicinity. This way, NTRs can partition into the FG hydrogel and exit the barrier on the trans side (Hülsmann et al., 2012).

Nuclear export of mRNAs was thought to occur exclusively through nuclear pore complexes. However, Speese et al. (2012) identified an alternate pathway for mRNA export in muscle cells where ribonucleoprotein complexes involved in forming neuromuscular junctions transit the nuclear envelope by fusing with and budding through the nuclear membrane.

Rothballer and Kutay (2013) have discussed the biogenesis of NPCs during interphase of the cell cycle. This process requires a mechanistically enigmatic fusion step between the inner and the outer nuclear membrane. They focus on the principle of membrane pore formation in the nuclear envelope and consider existing paradigms of other cellular membrane remodeling events. The emerging roles of transmembrane proteins and membrane-shaping factors in NPC biogenesis are considered. Transport of integral proteins to the innwe nuclear membrane involves lateral diffusion in the lipid bilayer around the nuclear pore membrane, coupled with active restructuring of the nuclear pore complex (Ohba et al. 2004).

Linker of nucleoskeleton and cytoskeleton (LINC) complexes span the double membrane of the nuclear envelope (NE) and physically connect nuclear structures to cytoskeletal elements (Rothballer et al. 2013). LINC complexes are envisioned as force transducers in the NE, which facilitate processes like nuclear anchorage and migration or chromosome movements. The complexes are built from members of two evolutionary conserved families of transmembrane (TM) proteins, the SUN (Sad1/UNC-84) domain proteins in the inner nuclear membrane (INM) and the KASH (Klarsicht/ANC-1/SYNE homology) domain proteins in the outer nuclear membrane (ONM). In the lumen of the NE, the SUN and KASH domains engage in an intimate assembly to jointly form a NE bridge. Detailed insights into the molecular architecture and atomic structure of LINC complexes have revealed the molecular basis of nucleo-cytoskeletal coupling (Rothballer et al., 2013). They bear important implications for LINC complex function and suggest new potential and as yet unexplored roles, which the complexes may play in the cell.

The majority of nuclear import pathways are mediated by importin-cargo interactions, but not all nuclear proteins interact with importins, necessitating the identification of a general importin-independent nuclear import pathway. Lu et al. 2014 identify a code that determines importin-independent nuclear import of ankyrin repeats (ARs), a structural motif found in over 250 human proteins with diverse functions. AR-containing proteins (ARPs) with a hydrophobic residue at the 13th position of two consecutive ARs bind RanGDP efficiently, and consequently enter the nucleus. This code predicts the nuclear-cytoplasmic localization of over 150 annotated human ARPs with high accuracy, leading to nuclear accumulation. The RaDAR (RanGDP/AR) pathway represents a general importin-independent nuclear import pathway used by AR-containing transcriptional regulators (Lu et al. 2014).

Stuwe et al. 2015 presented the reconstitution of the ~425-kilodalton inner ring complex (IRC), which forms the central transport channel and diffusion barrier of the NPC, revealing its interaction network and equimolar stoichiometry. The Nsp1•Nup49•Nup57 channel nucleoporin heterotrimer (CNT) attaches to the IRC solely through the adaptor nucleoporin Nic96. The CNT•Nic96 structure reveals that Nic96 functions as an assembly sensor that recognizes the three-dimensional architecture of the CNT, thereby mediating the incorporation of a defined CNT state into the NPC. They proposed that the IRC adopts a relatively rigid scaffold that recruits the CNT to primarily form the diffusion barrier of the NPC, rather than enabling channel dilation (Stuwe et al. 2015).

NPCs mediate nucleocytoplasmic transport and gain transport selectivity through nucleoporin FG domains. Chug et al. 2015 reported a structural analysis of the frog FG Nup62•58•54 complex. It comprises a ≈13 nanometer-long trimerization interface with an unusual 2W3F coil, a canonical heterotrimeric coiled coil, and a kink that enforces a compact six-helix bundle. Nup54 also contains a ferredoxin-like domain. Chug et al. 2015 further identified a heterotrimeric Nup93-binding module for NPC anchorage. The quaternary structure alternations in the Nup62 complex, which were previously proposed to trigger a general gating of the NPC, are incompatible with the trimer structure. Chug et al. 2015 suggested that the highly elongated Nup62 complex projects barrier-forming FG repeats far into the central NPC channel, supporting a barrier that guards the entire cross section.

Ciliates have two functionally distinct nuclei, a transcriptionally active somatic macronucleus (MAC) and a germline micronucleus (MIC) that develop from daughter nuclei of the last postzygotic division (PZD) during the sexual process of conjugation. Iwamoto et al. 2015 showed, by live-cell imaging of Tetrahymena, that biased assembly of the nuclear pore complex (NPC) occurs immediately after the last PZD, which generates anterior-posterior polarized nuclei: MAC-specific NPCs assemble in anterior presumptive MACs but not in posterior presumptive MICs. MAC-specific NPC assembly in the anterior nuclei occurs much earlier than transport of Twi1p, which is required for MAC genome rearrangement. Addition of new nuclear envelope (NE) precursors occured through the formation of domains of redundant NE, where the outer double membrane contains the newly assembled NPCs. Nocodazole inhibition of the second PZD resulted in assembly of MAC-specific NPCs in the division-failed zygotic nuclei, leading to failure of MIC differentiation. Thus, NPC type switching plays a crucial role in the establishment of nuclear differentiation in ciliates (Iwamoto et al. 2015).

The NPCs in ciliates consists of about 30 different nucleoporins each. Iwamoto et al. 2017 presented evidence for compositionally distinct NPCs that form within a single cell of Tetrahymena thermophila. Each cell contains both a MAC and a MIC. Iwamoto et al. 2017 identified numerous novel components of MAC and MIC NPCs. Core members of the Nup107-160 scaffold complex were enriched in MIC NPCs. Two paralogs of Nup214 and of Nup153 localized exclusively to either MAC or MIC NPCs, and the transmembrane components, Pom121 and Pom82, localize exclusively to MAC and MIC NPCs, respectively. Thus, functional nuclear dimorphism in ciliates depends on compositional and structural differences. Neurocystin (NPHP) proteins (e.g., O15259) anchor nucleoporins at the base of primary cilia to regulate protein entry into the organelle (Blasius et al. 2019).

A protein known to localize to and be important in the assembly of both the yeast NPC and the spindle pole body, which functions as the microtubule organizing center, is the 6 TMS protein, Ndc1p (NPC1 in humans). The N- and C-termini of Ndc1p are exposed to the cytoplasm (Lau et al. 2006). The paralogous Brr6 and Brl1 are conserved integral membrane proteins of the nuclear envelope (NE). Depletion of Brr6 and Brl1 caused defects in NPC biogenesis, whereas the already assembled NPCs remained unaffected. This NPC biogenesis defect was not accompanied by a change in lipid composition. However, Brl1 interacted with Ndc1 and Nup188 as well as transmembrane and outer and inner ring NPC components, indicating a direct role in NPC biogenesis.Both Brr6 and Brl1 associated with a subpopulation of NPCs and emerging NPC assembly sites. BRL1 overexpression affected NE morphology and suppressed the nuclear pore biogenesis defect of Δnup116 and Δgle2 cells. Possibly Brr6 and Brl1 transiently associate with NPC assembly sites where they promote NPC biogenesis (Zhang et al. 2018).

Importin-beta, Ran GTPase (Ran), RanGAP, and RanBP2 have been identified as proteins interaction with a thioredoxin-like protein, TMX2 (Oguro and Imaoka 2019). Importin-beta is an adaptor protein which imports cargoes from the cytosol to the nucleus, and is exported into the cytosol by interaction with RanGTP. At the cytoplasmic nuclear pore, RanGAP and RanBP2 facilitate hydrolysis of RanGTP to RanGDP and the disassembly of the Ran-importin-beta complex, which allows the recycling of importin-beta and reentry of Ran into the nucleus. Oguro and Imaoka 2019 showed that TMX2 is not a transport cargo. It localizes in the outer nuclear membrane with its N- and C-termini facing the cytoplasm, where it co-localizes with importin-beta and Ran. Ran is predominantly distributed in the nucleus, but TMX2 knockdown disrupted the nucleocytoplasmic Ran gradient, and cysteine 112 of Ran is important in its regulation by TMX2. Knockdown of TMX2 suppressed importin-beta-mediated transport of proteins. Thus, TMX2 works as a regulator of protein nuclear transport, and it facilitates the nucleocytoplasmic Ran cycle by interaction with nuclear pore proteins (Oguro and Imaoka 2019).

Roughly 10% of eukaryotic transmembrane proteins are found on the nuclear membrane. Mudumbi et al. 2020 distinguished protein translocation through the central and peripheral channels, finding that most inner nuclear membrane proteins use only the peripheral channels, but some apparently extend intrinsically disordered domains, containing nuclear localization signals, into the central channel for directed nuclear transport. These nucleoplasmic signals are critical for central channel transport as their mutation blocks use of the central channels without blocking their translocation using the peripheral channels. Blocking the peripheral channels blocks translocation through both channels (Mudumbi et al. 2020). In the June 10th 2022 issue of Science, a written symposium appeared focusing on structural aspects of the NPC. Emphasis was placed on the Cytoplasmic Ring. Several additional proteins were identified (Bley et al. 2022; Petrovic et al. 2022).

The bi-directional nucleocytoplasmic shuttling of macromolecules like molecular signals, transcription factors, regulatory proteins, and RNAs occurs exclusively through Nuclear Pore Complexes (NPC) residing in the nuclear membrane. This complex is essentially a congregation of ~32 conserved proteins termed Nucleoporins (Nups) present in multiple copies and mostly arranged as subcomplexes to constitute a functional NPC (Bindra and Mishra 2021). Nups participate in ancillary functions such as chromatin organization, transcriptional regulation, DNA damage repair, genome stabilization, and cell cycle control, in addition to their central role as nucleocytoplasmic conduits. Thus, Nups play a role in the maintenance of cellular homeostasis. In mammals, three nucleoporins that traverse the nuclear membrane are called transmembrane Nups (TM-Nups) and are involved in multiple cellular functions. They are NUP35 (also called MP44) of 326 aas with 1 or 2 possible central TMSs, NUP219 of 1887 aas and 2 TMSs, N- and C-terminal, and NUP121 (POM121) of 1249 aas with two N-terminal TMSs. Owing to their vital roles in cellular processes and homeostasis, dysregulation of nucleoporin function is implicated in various diseases such as cancer. Bindra and Mishra 2021 emphasize the distinct canonical and non-canonical functions of mammalian TM-Nups and the underlying mechanisms of their disease association.

The eukaryotic nucleus protects the genome and is enclosed by the two membranes of the nuclear envelope. Nuclear pore complexes (NPCs) perforate the nuclear envelope to facilitate nucleocytoplasmic transport. With a molecular weight of ∼120 MDa, the human NPC is one of the larg-est protein complexes. Its ~1000 proteins are taken in multiple copies from a set of about 30 distinct nucleoporins (NUPs). They can be roughly categorized into two classes. Scaffold NUPs contain folded domains and form a cylindrical scaffold architecture around a central channel. Intrinsically disordered NUPs line the scaffold and extend into the central channel, where they interact with cargo complexes. The NPC architecture is highly dynamic. It responds to changes in nuclear envelope tension with conformational breathing that manifests in dilation and constriction movements (Mosalaganti et al. 2022).

The NPC is structurally conserved across eukaryotes as are many of the pore's constituent proteins. The transmembrane nuclear pore proteins, GP210 and NDC1, span the nuclear envelope holding,,the nuclear pore in place. Orthologues of GP210 and NDC1 in Arabidopsis were investigated through characterisation of T-DNA insertional mutants. While the T-DNA insert into GP210 reduced expression of the gene, the insert in the NDC1 gene resulted in increased expression in both the ndc1 mutant as well as the ndc1/gp210 double mutant (Collins et al. 2023). The ndc1 and gp210 individual mutants showed little phenotypic difference from wild-type plants, but the ndc1/gp210 mutant showed a range of phenotypic effects. As with many plant nuclear pore protein mutants, these effects included non-nuclear phenotypes such as reduced pollen viability, reduced growth and glabrous leaves in mature plants. The ndc1/gp210 double mutant exhibited nuclear-specific effects including modifications to nuclear shape in different cell types. Functional changes to nuclear transport in ndc1/gp210 plants were observed. The lack of phenotypes in individual insertional lines, and the relatively mild phenotype suggest that additional transmembrane nucleoporins, such as the recently-discovered CPR5, likely compensate for their loss (Collins et al. 2023).

The approximately 120 MDa mammalian NPC acts as a gatekeeper for transport between the nucleus and cytosol. The central channel of the NPC is filled with hundreds of intrinsically disordered proteins (IDPs) called FG-nucleoporins (FG-NUPs). Although the structure of the NPC scaffold has been resolved, the actual transport machinery built up by FG-NUPs - about 50 MDa - is depicted as an approximately 60-nm hole in even highly resolved tomograms and/or structures computed with artificial intelligence (Yu et al. 2023). The disorder-function relationships of IDPs in situ, which are important in various processes, such as cellular signalling, phase separation, ageing and viral entry have been mapped (Yu et al. 2023).